Organism: Homo sapiens

Components:
- zinc(2+) (CHEBI:29105), 2 copies
- SYNCRIP (Heterogeneous nuclear ribonucleoprotein Q, UniProt O60506-1)
- APOBEC1 (C->U-editing enzyme APOBEC-1, UniProt P41238), 2 copies
- HNRNPAB (Heterogeneous nuclear ribonucleoprotein A/B, UniProt Q99729)
- A1CF (APOBEC1 complementation factor, UniProt Q9NQ94)

Disease: Neurofibromatosis type 1 [MONDO:0018975]: a clinically heterogeneous, neurocutaneous genetic disorder characterized by café-au-lait spots, iris Lisch nodules, axillary and inguinal freckling, and multiple neurofibromas.
EC: 3.5.4.36
Rhea reactions: RHEA:74355
Evidence: biological system reconstruction evidence based on inference from background scientific knowledge used in manual assertion (ECO:0005547)
References: PMID 21496894, PMID 11727199, PMID 8999813, PMID 11352648, PMID 12881431, PMID 11134005

Complex: C-to-U editosome complex
Complex Portal accession: CPX-1097
Also called: ABBP1-ACF-APOBEC1-GRYRBP complex; ABBP1-ASF-APOBEC1-GRYRBP complex; ApoB mRNA editing enzyme complex; Apolipoprotein B mRNA-editing enzyme complex; APOBEC-1 editosome complex; APOBEC1 editosome complex; C to U editosome complex; ApoB mRNA-editing enzyme complex; Apolipoprotein B mRNA editing enzyme complex

mRNA editing complex that deaminates a CAA (Gln) to an UAA (Stop) codon in the ApoB mRNA in the luminal gastrointestinal tract and liver in healthy individuals, resulting in the generation of a truncated ApoB48 protein (P04114-PRO_0000020751) which mediates the absorption of dietary lipid from the intestine. The complex recognizes, and binds to, an 11-nucleotide mooring sequence downstream of the editing site and, in addition to C to U editing, also protects the edited ApoB mRNA from nonsense-mediated decay. APOBEC1 mediates nucleocytoplasmic shuttling via its respective nuclear localisation and export signals. The editosome binds its target mRNA in the nucleus and retains its edited form during nuclear export, transporting the ApoB48 RNA to the cytoplasm for translation. In neurofibromatosis type I patients the complex deaminates a CGA (Arg) to an UGA (Stop) in the NF1 mRNA. May play a role in the epigenetic regulation of gene expression via APOBEC1's oxidative demetylation activity of 5-hydroxymethylcytosines (5hmCs). The holocomplex contains at a minimum APOBEC1, A1CF and SYNCRIP. HNRNPAB may form a separate complex with APOBEC1. High concentrations of SYNCRIP preferentially bind to A1CF causing abrogation of mRNA editing.

Properties: A1CF and HNRNPAB bind APOBEC1 via their glycine-rich c-terminal regions. A1CF, HNRNPAB and/or SYNCRIP activate docking of APOBEC1 to the mRNA. Interacts preferentially with AU-rich mRNA sequences.

Gene Ontology: cytidine deaminase activity (GO:0004126); negative regulation of nuclear-transcribed mRNA catabolic process, nonsense-mediated decay (GO:2000623); nucleus (GO:0005634); mRNA editing complex (GO:0045293); sequence-specific mRNA binding (GO:1990825); mRNA modification (GO:0016556); chromosomal 5-methylcytosine DNA demethylation pathway (GO:0141166)